Ptpru (MGI:MGI:1321151)
Organism: Mus musculus
Type: Gene Ontology causal activity model

Annotated activities:
- Ptpru has beta-catenin binding [physical interaction: PMID 9054423]
- Ptpru acts causally upstream of or within homotypic cell-cell adhesion [direct assay: PMID 9054423]